PLD4, phospholipase D family, member 4 (Macaca mulatta)

Lipid-related gene in the LIPID MAPS Proteome Database (LMP014623). Gene ID 707527.

Alternate names: phospholipase D family, member 4;
Map Location: chromosome:7